Ligand: Col4a1|Col6a1|Col13a1
Organism: Mus musculus

Receptors in cell-cell communication lists:
- Itga1+Itgb1: listed by Baccin 2020; ecm ligand; curators' verdict: correct; PMID 16988024